Disease: Congenital cranial dysinnervation disorder with absent corneal reflex and developmental delay
KEGG disease H02693
Category: Nervous system disease

Congenital cranial dysinnervation disorders (CCDDs) are a heterogeneous group of neurodevelopmental phenotypes caused by a primary disturbance of innervation due to deficient, absent, or misguided cranial nerves. CCDD with absent corneal reflex and developmental delay (CCDDRD) caused by mutations in NAUROG1 has been reported. NEUROG1 encodes Ngn1 which is a basic helix-loop-helix transcription factor essential for the formation of the proximal cranial sensory ganglia for cranial nerves V and VIII.

[Genes]
  NEUROG1 (neurogenin 1)

[Classification]
  Human diseases in ICD-11 classification > 09 Diseases of the visual system > Strabismus or ocular motility disorders > 9C82  Disorders of extraocular muscles

[Cross-references]
  ICD-11: 9C82.2
  MeSH: D000093922
  OMIM: 620469

[References]
  Schroder JC et al. A boy with homozygous microdeletion of NEUROG1 presents with a congenital cranial dysinnervation disorder [Moebius syndrome variant]. Behav Brain Funct 9:7 (2013) doi:10.1186/1744-9081-9-7
  Dupont J et al. Adding evidence to the role of NEUROG1 in congenital cranial dysinnervation disorders. Clin Genet 99:588-593 (2021) doi:10.1111/cge.13922
